Relations of Homo sapiens LINC02021 in Comparative Toxicogenomics Database, through Pathway Commons

LINC02021 is affected by S-(1,2-dichlorovinyl)-L-cysteine [PMID 35811015].